Candidate Homo sapiens genes, from OCR of the figure and alias matching: LEAP2, ACY1, GHRL, PLCG1, PLCG2, EIF2AK3

Caption: Ghrelin and the liver-expressed antimicrobial peptide 2 (LEAP2) are endogenous ligands for GHS-R1a, with ghrelin acting as an agonist and LEAP2 acting as an antagonist. GHS-R1a is an αq G-coupled protein receptor that, upon activation, induces the activation of several intracellular signaling pathways including the activation and accumulation of phospholipase C γ (PLCγ), the activation of β-arrestin, and the accumulation of inositol phosphatase 3 kinase (IP3K). Activation of GHS-R1a also results in the production of diacylglycerol (DAG), an intracellular signal that in the presence of diacylglycerol lipase (DAGL) is converted into the endocannabinoid 2-arachidonoylglycerol (2-AG). Increased concentrations of PLCγ stimulate the release of Ca+ from the endoplasmic reticulum, with higher Ca+ concentrations then facilitating calcium/calmodulin kinase (CaCMK)-catalyzed phosphorylation of adenosine monophosphate-activated protein kinase (pAMPK). The presence of pAMPK is associated with many of the metabolic effects of ghrelin induced GHS-R1a activation. In the absence of ghrelin, GHS-R1a has relatively high constitutive activity that can be reduced by treatment with inverse agonists. Finally, GHS-R1a stimulation is also associated with increased phosphorylation of ERK via the β-arrestin pathway, and increase AKT phosphorylation via increased levels of PI3K.
Paper: Ghrelin signaling: GOAT and GHS-R1a take a LEAP in complexity. Alfonso Abizaid, et al. Trends Endocrinol Metab. ;31(2):107-117. PMC7299083, F2
Pathway figure: GHS-R1a signaling
